C32-phosphomycoketide (cpd31586) in ModelSEED biochemistry

formula C32H65O4P, charge -2, mass 544.837; SMILES CCCCCCC[C@H](C)CCC[C@H](C)CCC[C@H](C)CCC[C@H](C)CCC[C@H](C)CCCOP(=O)([O-])[O-]; InChIKey WLNOCCJMGSEDAT-XDIGFQIYSA-L

MetaCyc CPD-18604

Formed in:
- ATP + 4,8,12,16,20-pentamethylheptacosan-1-ol <=> ADP + H+ + C32-phosphomycoketide (rxn47254)
Consumed in:
- GDP-mannose + C32-phosphomycoketide <=> GDP + C32 beta-D-mannosyl phosphomycoketide (rxn41114, EC 2.4.1.M6)